pyridine
organism not stated, Comparative Toxicogenomics Database, MeSH C023666

Interactions in context:
- CYP3A4 protein results in increased chemical synthesis of pyridine (PMID 10805063)
